Type: synthetic organic

Targets:
1. mGlu5 receptor [Grm5] (allosteric modulator, positive; pEC50 7.0; rat; PMID 22884720)
2. mGlu5 receptor [Grm5] (allosteric modulator, positive; pKi 5.9; rat; PMID 22884720)
3. mGlu5 receptor [GRM5] (allosteric modulator, positive; pEC50 7.3; human; PMID 22884720)

Ligand: LSN2814617